Globoside GlcNAc-GalGb4Cer

SwissLipids class SLM:000758299.
Synonyms: beta-D-Gal-(1->3)-[beta-D-GlcNAc-(1->6)]-beta-D-GalNAc-(1->3)-alpha-D-Gal-(1->4)-beta-D-Gal-(1->4)-beta-D-Glc-(1<->1')-Cer
Parent class: Globoside
Formula: C44H73N3O33R2
SMILES: [C@H]([C@@H](*)O)(NC(=O)*)CO[C@@H]1O[C@@H]([C@@H](O[C@@H]2O[C@@H]([C@H](O[C@@H]3[C@@H]([C@@H](O[C@H]4[C@@H]([C@H]([C@@H](O)[C@H](O4)CO[C@H]5[C@@H]([C@H]([C@H](O)[C@H](O5)CO)O)NC(C)=O)O[C@@H]6O[C@@H]([C@H](O)[C@@H]([C@H]6O)O)CO)NC(C)=O)[C@H]([C@H](O3)CO)O)O)[C@@H]([C@H]2O)O)CO)[C@@H]([C@H]1O)O)CO
ChEBI: CHEBI:140702
Subclasses: Globoside GlcNAc-GalGb4Cer (d18:0); Globoside GlcNAc-GalGb4Cer (d18:1(4E)); Globoside GlcNAc-GalGb4Cer (t18:0)